ASPSCR1 (Homo sapiens): relations recorded in Comparative Toxicogenomics Database
Gene-to-gene relations here were derived automatically, often by joining two papers through a shared chemical. They need not mean that one gene acts on the other.

ASPSCR1 has its expression controlled by INS [PMID 28628672].
ASPSCR1 has its state changed by OGA.
ASPSCR1 is affected by 2-methylcholine [PMID 21179406]; 3-isobutyl-1-methyl-7H-xanthine [PMID 28628672]; 4,4'-sulfonyldiphenol [PMID 28628672]; Arsenic [PMID 25304211]; CGP 52608 [PMID 28238834]; FR900359 [PMID 37730182]; N(alpha)-methyl-L-tryptophan [PMID 31054353]; aflatoxin B1 [PMID 27153756]; benzo[a]pyrene [PMID 20106945, 21632981]; benzo[e]pyrene [PMID 30157460]; bisphenol A [PMID 30903817]; caffeine [PMID 35688186]; copper(II) sulfate [PMID 19549813]; coumarin [PMID 35688186]; cyclosporin A [PMID 25562108]; dexamethasone [PMID 28628672]; enzyme inhibitor [PMID 23301498]; indometacin [PMID 28628672]; lead(0) [PMID 19921347]; methapyrilene [PMID 30157460]; quercetin [PMID 21632981]; temozolomide [PMID 31758290]; tert-butyl hydroperoxide [PMID 15336504]; urethane [PMID 28818685]; valproic acid [PMID 29154799].
ASPSCR1 is in a complex with RORA.